Curated chemical-gene interactions, Comparative Toxicogenomics Database
Organism: Callinectes sapidus

The compound results in increased expression of mRNA:
- NAGLU (PMID 27376961)

Interactions in context:
- [Ecdysterone co-treated with the compound] results in increased expression of NAGLU mRNA (PMID 27376961)

Compound: 2,2',4,4'-tetrabromodiphenyl ether (MeSH C511295)
